MNXR174578: Mg2+-ATPase

Reaction: H(+) (MNXM1) [side 1] + 18:0-18:3-PE (MNXM32541) [side 2] + ADP (MNXM40333) [side 1] + phosphate (MNXM9) [side 1] = 18:0-18:3-PE (MNXM32541) [side 1] + ATP (MNXM3) [side 1] + H2O (WATER) [side 1]
Mass and charge balanced. Transport between compartments.
Compounds:
- H(+) (MNXM1; mnx:PROTON), H, charge 1, SMILES [H+]
- 18:0-18:3-PE (MNXM32541; chebi:191314), C41H76NO8P, charge 0, SMILES CC/C=C\C/C=C\C/C=C\CCCCCCCC(=O)O[C@H](COC(=O)CCCCCCCCCCCCCCCCC)COP(=O)([O-])OCC[NH3+]
- ADP (MNXM40333; chebi:456216), C10H12N5O10P2, charge -3, SMILES NC1=NC=NC2=C1N=CN2[C@@H]1O[C@H](COP(=O)([O-])OP(=O)([O-])[O-])[C@@H](O)[C@H]1O
- phosphate (MNXM9; chebi:43474), HO4P, charge -2, SMILES [H]OP(=O)([O-])[O-]
- ATP (MNXM3; chebi:30616), C10H12N5O13P3, charge -4, SMILES NC1=NC=NC2=C1N=CN2[C@@H]1O[C@H](COP(=O)([O-])OP(=O)([O-])OP(=O)([O-])[O-])[C@@H](O)[C@H]1O
- H2O (WATER; mnx:WATER), H2O, charge 0, SMILES [H]O[H]
EC numbers: 3.6.3.1 (Transferred entry: 7.6.2.1)

The same reaction in each source database:
- ModelSEED rxn18251 (Mg2+-ATPase; 3.6.3.1-RXN.ce.metaexp.CPD-8292_CPD-8292; ATP phosphohydrolase (phospholipid-flipping); aminophospholipid-transporting ATPase; flippase; phospholipid-translocating ATPase): H2O [inside] + ATP [inside] + 1-18:0-2-18:3-phosphatidylethanolamine [inside] = ADP [inside] + Phosphate [inside] + H+ [inside] + 1-18:0-2-18:3-phosphatidylethanolamine [outside]
